Caption: Biosynthetic steps involved in production of jolkinol C and epi‐jolkinol C from pyruvate and glyceraldehyde 3‐P Euphorbia species (modified from King et al., ). The MEP pathway (shaded) provides precursors for diterpene production. Jolkinol C is a potential intermediate in the production of a diverse range of bioactive casbene‐derived diterpenoids (lower panel). MEP pathway enzymes are DXS (1‐deoxy‐D‐xylulose 5‐phosphate synthase), DXR (1‐deoxy‐D‐xylulose 5‐phosphate reductoisomerase), MCT (2‐C‐methyl‐D‐erythritol 4‐phosphate cytidylyltransferase), CMK (4‐(cytidine 5’diphospho)‐2‐C‐methyl‐D‐erythritol kinase), MDS (2‐C‐methyl‐D‐erythritol 2,4‐cyclodiphosphate synthase), HDS (4‐hydroxy‐3‐methylbut‐2‐enyl‐diphosphate synthase), HDR (4‐hydroxy‐3‐methylbut‐2‐enyl diphosphate reductase) and IPPI (isopentenyl diphosphate Δ‐isomerase). The highlighted enzymes have been shown to influence production of GGPP (Brückner and Tissier, ; Botella‐Pavía et al., ). Note: 6‐hydroxy‐5,9‐diketocasbene undergoes a series of spontaneous reactions resulting in jolkinol C and epi‐jolkinol C (King et al., ).
Paper: Developing a Nicotiana benthamiana transgenic platform for high‐value diterpene production and candidate gene evaluation. Edith C.F. Forestier, et al. Plant Biotechnol J. 2021 Aug;19(8):1614-1623. PMC8384591, F1
Pathway figure: Developing a Nicotiana benthamiana transgenic platform for high‐value diterpene production and candidate gene evaluation
